2,3,5-trichloro-6-hydroxypyridine (cpd35093) in ModelSEED biochemistry

formula C5HCl3NO, charge -1, mass 198.436; SMILES O=c1[n-]c(Cl)c(Cl)cc1Cl; InChIKey WCYYAQFQZQEUEN-UHFFFAOYSA-M

Synonyms: 2-hydroxy-3,5,6-trichloropyridine; 3,5,6-trichloro-2-pyridinol; 3,5,6-trichloropyridine-2-ol; TCP

MetaCyc CPD-16801

Formed in:
- H2O + Chlorpyrifos => 2 H+ + DETP + 2,3,5-trichloro-6-hydroxypyridine (rxn60089)
Consumed in:
- O2 + FADH2 + 2,3,5-trichloro-6-hydroxypyridine => H2O + FAD + Cl- + 3,6-dichloropyridine-2,5-dione (rxn40884)
- H2O + O2 + FADH2 + 2,3,5-trichloro-6-hydroxypyridine => FAD + 3 H+ + 3 Cl- + 3,6-dihydroxypyridine-2,5-dione (rxn41633)